A KEGG ortholog group

## Diseases
* Spermatogenic failure (H01282)

## Functional classification
* KEGG Orthology (KO) > Brite Hierarchies > Protein families: signaling and cellular processes > Cilium and associated proteins
* Cilium and associated proteins > Motile cilia and associated proteins > Tether/Tether head (T/TH) complex

The ortholog described above: cilia- and flagella-associated protein 44
KEGG ortholog K24224
Symbol: CFAP44, WDR52

## Genes in model organisms
* Homo sapiens (human): CFAP44
* Mus musculus (house mouse): Cfap44
* Drosophila melanogaster (fruit fly): CG34124
* Rattus norvegicus (rat): Cfap44
* Danio rerio (zebrafish): cfap44

## References
* Coutton C et al. Mutations in CFAP43 and CFAP44 cause male infertility and flagellum defects in Trypanosoma and human. Nat Commun 9:686 (2018) doi:10.1038/s41467-017-02792-7
